MNXR194528: reaction in the MetaNetX namespace

Reaction: 5'-deoxyadenosine (MNXM1103313) + 3'-deoxy-3',4'-didehydro-CTP (MNXM1128486) + A (MNXM35) + L-methionine (MNXM738804) + H2O (WATER) = CTP (MNXM1103718) + AH2 (MNXM1105763) + S-adenosyl-L-methionine (MNXM1363767)
Not balanced or not checked.
Compounds:
- 5'-deoxyadenosine (MNXM1103313; chebi:17319), C10H13N5O3, charge 0, SMILES C[C@H]1O[C@@H](N2C=NC3=C2N=CN=C3N)[C@H](O)[C@@H]1O
- 3'-deoxy-3',4'-didehydro-CTP (MNXM1128486; chebi:166821), C9H10N3O13P3, charge -4, SMILES NC1=NC(=O)N([C@@H]2OC(COP(=O)([O-])OP(=O)([O-])OP(=O)([O-])[O-])=C[C@H]2O)C=C1
- A (MNXM35; chebi:13193), H4*, charge 0, SMILES [H][*]([H])([H])[H]
- L-methionine (MNXM738804; chebi:57844), C5H11NO2S, charge 0, SMILES CSCC[C@H]([NH3+])C(=O)[O-]
- H2O (WATER; mnx:WATER), H2O, charge 0, SMILES [H]O[H]
- CTP (MNXM1103718; chebi:37563), C9H12N3O14P3, charge -4, SMILES NC1=NC(=O)N([C@@H]2O[C@H](COP(=O)([O-])OP(=O)([O-])OP(=O)([O-])[O-])[C@@H](O)[C@H]2O)C=C1
- AH2 (MNXM1105763; chebi:17499), H4*, charge 0, SMILES [H][*]([H])([H])[H]
- S-adenosyl-L-methionine (MNXM1363767; chebi:59789), C15H23N6O5S, charge 1, SMILES C[S+](CC[C@H]([NH3+])C(=O)[O-])C[C@H]1O[C@@H](N2C=NC3=C2N=CN=C3N)[C@H](O)[C@@H]1O

The same reaction in each source database:
- Rhea 65944: CTP + AH2 + S-adenosyl-L-methionine = 3'-deoxy-3',4'-didehydro-CTP + 5'-deoxyadenosine + L-methionine + A + H2O + H(+)
